Hexetidine
Homo sapiens, Comparative Toxicogenomics Database, MeSH D006590

Hexetidine results in decreased activity of protein:
- KCNH2 (PMID 28551711)
